Relations between molecules in a Saccharomyces cerevisiae pathway from KEGG (part 5 of 5).
The pairs below are inferred automatically from reactions and complexes. Any citations are for those, not for the pair itself.

- Aminoadip.-S reacts with adenosine 5'-monophosphate.
- 2-hexaprenyl-6-methoxyphenol reacts with 2-Polyprenyl-6-methoxyphenol.
- 2-Dehydropantoate reacts with (6S)-5,6,7,8-tetrahydrofolic acid.
- Phosphatidylserine reacts with ethanolamine.
- maleylacetic acid reacts with hydrogen fluoride.
- 8-Amino-7-oxononanoate reacts with S-adenosyl-L-methionine.
- N,N'-diacetylchitobiosyldiphosphodolichol reacts with GDP-alpha-D-mannose, GDP-mannose, UDP.
- apoprotein reacts with Lipoyl-[acp], lipoyl-AMP.
- 5-amino-1-(5-phospho-beta-D-ribosyl)imidazole reacts with ADP, carbon dioxide, phosphoric acid.
- Each of (9S,13S)-1a,1b-dinor-10,11-dihydro-12-oxo-15-phytoenoyl-CoA, butyryl-CoA, lauroyl-CoA, myristoyl-CoA, octanoyl-CoA reacts with FAD.
- Pantoate reacts with beta-alanine.
- acceptor reacts with hydrogen sulfide, succinic acid.
- acetaldehyde reacts with Reduced cytochrome cL, ferrocytochrome c, thiamine(1+) diphosphate.
- coenzyme A reacts with acetic acid [PMID 10843999]; 1-(alk-1-enyl)-2-acyl-sn-glycero-3-phosphoethanolamine, 1-acyl-sn-glycerol 3-phosphate, 2-acyl-1-alkyl-sn-glycero-3-phosphocholine, 3-oxodecanoyl-CoA, 3-oxohexanoyl-CoA, 3-oxolauroyl-CoA, 3-oxooctanoyl-CoA, 5-aminolevulinic acid, ADP, Homocitrate, ITP, N-Acetyl-L-glutamate, [Dihydrolipoyllysine-residue succinyltransferase] S-succinyldihydrolipoyllysine, carbon dioxide, oxidized ferredoxin, oxirane, succinic acid, triglyceride; hexadecanoic acid [PMID 10548543, 17379924, 17681178]; citric acid [PMID 1371749, 23932781, 24286864]; 2-oxoglutaric acid [PMID 2188967, 9727038, 11752427, 15946682]; pyruvic acid [PMID 2188967, 10679936, 11752427, 15138885, 15946682, 16049940].
- acetyl-CoA reacts with 1-alkyl-sn-glycero-3-phosphocholine, 2-oxoglutaric acid, ADP, L-glutamic acid, adenosine 5'-monophosphate, butyryl-CoA, carbon dioxide, decanoyl-CoA, diphosphoric acid, formic acid, hexanoyl-CoA, octanoyl-CoA, phosphoric acid, reduced ferredoxin; hydrogencarbonate [PMID 7732023, 16854592, 18455495]; oxaloacetic acid [PMID 9792662, 9809442].
- choline reacts with phosphatidic acid, phosphoric acid.
- acetic acid reacts with 1-alkyl-sn-glycero-3-phosphocholine, L-cystathionine, L-cysteine, L-homocysteine, L-ornithine, sulfurous acid, thioredoxin disulfide.
- H2O reacts with GTP [PMID 7663943, 8068008].
- Each of H+, coproporphyrinogen III, 2-oxoadipic acid, phenylacetaldehyde reacts with carbon dioxide.
- succinyl-CoA reacts with Enzyme N6-(dihydrolipoyl)lysine, IDP, carbon dioxide, glycine, phosphoric acid, reduced ferredoxin; ADP [PMID 9765290, 9765291, 10727444, 13181903, 15234968, 15877282].
- (-)-ureidoglycolic acid reacts with urea.
- S-adenosyl-L-methionine reacts with 2-Polyprenyl-3-methyl-5-hydroxy-6-methoxy-1,4-benzoquinone, 2-Polyprenyl-6-methoxy-1,4-benzoquinone, 2-hexaprenyl-6-methoxy-1,4-benzoquinone, 3,4-dihydroxy-5-polyprenylbenzoate, 3-hexaprenyl-4,5-dihydroxybenzoic acid, 5-hydroxy-6-methoxy-3-methyl-2-octaprenyl-1,4-benzoquinone, 8-Amino-7-oxononanoate, L-homocysteine, coproporphyrinogen III, uroporphyrinogen III, zymosterol; phosphatidylethanolamine [PMID 3057511, 10100195, 11420179].
- ATP reacts with GDP.
- glycine reacts with 2-oxoglutaric acid, 3-hydroxypyruvic acid, 5-phospho-beta-D-ribosylamine, L-gamma-glutamyl-L-cysteine, ferricytochrome c, pyruvic acid.
- protoporphyrin reacts with hydrogen peroxide, iron(2+).
- protoporphyrinogen reacts with 5'-deoxyadenosine, L-methionine, carbon dioxide.
- Each of squalene, presqualene diphosphate, 3'-dephospho-CoA, tRNA containing 6-isopentenyladenosine, L-asparagine, guanosine 5'-monophosphate, CDP-diacylglycerol, deamido-NAD(+), Glu-tRNA(Glu) reacts with diphosphoric acid.
- palmitoyl-CoA reacts with 6-(alpha-D-glucosaminyl)-1-phosphatidyl-1D-myo-inositol, FAD, L-serine, adenosine 5'-monophosphate, diphosphoric acid.
- malonyl-CoA reacts with ADP, phosphoric acid.
- Each of D-alanine, dihydrolipoylprotein reacts with (6R)-5,10-methylenetetrahydrofolic acid.
- Each of (2-aminoethyl)phosphonic acid, riboflavin reacts with CTP.
- Each of L-leucine, L-lysine reacts with 2-oxoglutaric acid.
- C00671 reacts with ammonia, hydrogen peroxide.
- S-adenosylmethioninamine reacts with carbon dioxide; putrescine [PMID 2069720].
- dihydrofolic acid reacts with ADP, dTMP, phosphoric acid.
- (6S)-5,6,7,8-tetrahydrofolic acid reacts with 2-Dehydropantoate, 2-Methylserine, 5-formamido-1-(5-phospho-D-ribosyl)imidazole-4-carboxamide, L-methionine, N-(N-formylglycyl)-5-O-phosphono-beta-D-ribofuranosylamine, S(8)-aminomethyldihydrolipoylprotein; formic acid [PMID 12937168, 16171773, 19948730].
- 10-formyltetrahydrofolic acid reacts with N(1)-(5-phospho-D-ribosyl)glycinamide [PMID 2147474, 11381136, 12450384, 18388293]; AICA ribonucleotide [PMID 8567683, 11096114, 18388293].
- 5-methyltetrahydrofolic acid reacts with L-homocysteine, oxidized ferredoxin.
- 5'-xanthylic acid reacts with L-glutamine, ammonia.
- (N(omega)-L-arginino)succinic acid reacts with adenosine 5'-monophosphate, diphosphoric acid.
- UTP reacts with L-glutamine, ammonia, cytidine, uridine.
- sedoheptulose 7-phosphate reacts with D-glyceraldehyde 3-phosphate [PMID 8300619, 9357955, 10869557, 11283793].
- L-ornithine reacts with N-Acetyl-L-glutamate, urea; carbamoyl phosphate [PMID 6372096, 11237854]; 2-oxoglutaric acid [PMID 1737786, 6819292, 9514741].
- succinic acid reacts with 1,4-benzoquinone, 2-oxobutanoic acid, FAD, ITP, L-homocysteine, ammonia, orotic acid.
- dolichyl diphosphate reacts with N-\{alpha-Glc-(1->2)-alpha-Glc-(1->3)-alpha-Glc-(1->3)-alpha-Man-(1->2)-alpha-Man-(1->2)-alpha-Man-(1->3)-[alpha-Man-(1->2)-alpha-Man-(1->3)-[alpha-Man-(1->2)-alpha-Man-(1->6)]-alpha-Man-(1->6)]-beta-Man-(1->4)-beta-GlcNAc-(1->4)-beta-GlcNAc\}-L-Asn residue.
- Each of hexadecanoic acid, 3-Oxotetradecanoyl-[acp] reacts with holo-[acyl-carrier protein].
- nicotinic acid D-ribonucleotide reacts with ADP, carbon dioxide, diphosphoric acid, phosphoric acid.
- N-[(R)-4-phosphopantothenoyl]-L-cysteine reacts with CMP, adenosine 5'-monophosphate, diphosphoric acid.
- Each of 1-(alk-1-enyl)-sn-glycero-3-phosphoethanolamine, sphinganine reacts with acyl-CoA.
- 3-hydroxyanthranilic acid reacts with L-alanine.
- dolichyl D-mannosyl phosphate reacts with gl:G00006; gl:G00006 [PMID 12200473, 15840742]; alpha-Man-(1->2)-alpha-Man-(1->2)-alpha-Man-(1->3)-[alpha-Man-(1->2)-alpha-Man-(1->3)-alpha-Man-(1->6)]-beta-Man-(1->4)-beta-GlcNAc-(1->4)-alpha-GlcNAc(PP-Dol) [PMID 11983712]; alpha-Man-(1->2)-alpha-Man-(1->2)-alpha-Man-(1->3)-[alpha-Man-(1->6)-[alpha-Man-(1->2)-alpha-Man-(1->3)]-alpha-Man-(1->6)]-beta-Man-(1->4)-beta-GlcNAc-(1->4)-alpha-GlcNAc(PP-Dol) [PMID 12030331, 15148656, 15945070, 16859551].
- dolichyl beta-D-glucosyl phosphate reacts with UDP; alpha-Man-(1->2)-alpha-Man-(1->2)-alpha-Man-(1->3)-[alpha-Man-(1->2)-alpha-Man-(1->3)-[alpha-Man-(1->2)-alpha-Man-(1->6)]-alpha-Man-(1->6)]-beta-Man-(1->4)-beta-GlcNAc-(1->4)-alpha-GlcNAc(PP-Dol) [PMID 10359825, 16007612]; glycan G10599 [PMID 9597543].
- GDP-alpha-D-mannose reacts with beta-D-mannosyldiacetylchitobiosyldiphosphodolichol [PMID 12684507]; GDP-mannose, N(4)-\{alpha-D-Manp-(1->2)-alpha-D-Manp-(1->2)-alpha-D-Manp-(1->3)-[alpha-D-Manp-(1->3)-[alpha-D-Manp-(1->2)-alpha-D-Manp-(1->6)]-alpha-D-Manp-(1->6)]-beta-D-Manp-(1->4)-beta-D-GlcpNAc-(1->4)-beta-D-GlcpNAc\}-Asn residue, alpha-D-mannosyl-beta-D-mannosyldiacetylchitobiosyldiphosphodolichol, diphosphoric acid, phosphoric acid; alpha-D-Man-(1->3)-[alpha-D-Man-(1->6)]-beta-D-Man-(1->4)-beta-D-GlcNAc-(1->4)-2-alpha-D-GlcNAc(PP-Dol) [PMID 11278778].
- 4-phospho-L-aspartic acid reacts with ADP.
- arachidonic acid reacts with 1-O-acyl-sn-glycero-3-phosphocholine(1+).
- D-Glucosamine phosphate reacts with L-glutamic acid.
- (R)-4'-phosphopantothenic acid reacts with ADP, CTP, L-cysteine.
- 5-amino-6-(D-ribitylamino)uracil reacts with 2-hydroxy-3-oxobutyl phosphate, riboflavin.
- Each of nicotinic acid, quinolinic acid reacts with 5-O-phosphono-alpha-D-ribofuranosyl diphosphate.
- Neuberg ester reacts with L-glutamine, ammonia, beta-D-fructofuranose 6-phosphate; D-glyceraldehyde 3-phosphate [PMID 9357955].
- phosphatidyl-N-methylethanolamine reacts with S-adenosyl-L-homocysteine.
- Thioredoxin reacts with 3'-phospho-5'-adenylyl sulfate, ADP, CDP, O-acetyl-L-homoserine, O-acetyl-L-serine, Thiosulfate.
- sn-glycerol 3-phosphate reacts with ADP, CDP-diacylglycerol, acyl-CoA.
- ferricytochrome c reacts with (S)-lactic acid, ethanol.
- GTP reacts with ADP [PMID 1851158, 9488696, 10799505, 11277919, 12972261, 13211603 and 1 more].
- C04807 reacts with 4-aminobenzoic acid, adenosine 5'-monophosphate.
- (4-hydroxyphenyl)pyruvic acid reacts with L-alanine, ammonia, carbon dioxide, hydrogen peroxide.
- ethanolamine reacts with Phosphatidylserine, phosphatidic acid.
- L-glutamic acid reacts with 2-formamido-N(1)-(5-phospho-D-ribosyl)acetamidine, 3-(indol-3-yl)pyruvic acid, 3-Oxopropanoate, 3-mercaptopyruvic acid, 4-(2-aminophenyl)-2,4-dioxobutanoic acid, 4-methylthio-2-oxobutanoic acid, ADP, C05946, CTP, Dihydropteroate, Gln-tRNA(Gln), L-allysine, L-cysteine, L-cysteinylglycine, L-glutamic 5-semialdehyde, N(2)-acetyl-L-ornithine, adenosine 5'-monophosphate, ammonia, anthranilic acid, carbamoyl phosphate, diphosphoric acid, glyoxylic acid, guanosine 5'-monophosphate, phosphoric acid, pyruvic acid, tRNA(Glu).
- adenosine 5'-monophosphate reacts with ADP, Aminoadip.-S, C04807, Glu-tRNA(Glu), L-asparagine, Phosphopantetheine, Protein N6-(lipoyl)lysine, alpha-D-glucose 6-phosphate, beta-D-fructofuranose 1,6-bisphosphate, diphosphoric acid, guanosine 5'-monophosphate, phosphoenolpyruvic acid, phosphoric acid, sulfuric acid.
- phosphatidylethanolamine reacts with 6-O-\{alpha-D-mannosyl-(1->2)-alpha-D-mannosyl-(1->6)-2-O-[(2-aminoethyl)phosphoryl]-alpha-D-mannosyl-(1->4)-alpha-D-glucosaminyl\}-O-acyl-1-phosphatidyl-1D-myo-inositol, CMP, L-serine, carbon dioxide; 6-O-[alpha-D-mannosyl-(1->4)-alpha-D-glucosaminyl]-O-acyl-1-phosphatidyl-1D-myo-inositol [PMID 10069808, 10574991, 11159918].
- ITP reacts with cytidine, oxaloacetic acid, uridine.
- prenyl diphosphate reacts with transfer RNA.
- beta-D-fructofuranose 6-phosphate reacts with ADP, D-erythrose 4-phosphate, D-glyceraldehyde 3-phosphate, Neuberg ester.
- dolichol reacts with CTP [PMID 12213788, 17273964]; phosphoric acid.
- dihydroxyacetone phosphate reacts with ADP, D-erythrose 4-phosphate, D-glyceraldehyde, D-glyceraldehyde 3-phosphate.
- 1,2-diacyl-sn-glycero-3-phosphocholine(1+) reacts with CMP.
- shikimic acid reacts with pyrroloquinoline quinone.
- ammonia reacts with (6R)-5,10-methylenetetrahydrofolic acid, 2'-deoxyinosine, 2-oxobutanoic acid, 2-oxoglutaric acid, 3-(indol-3-yl)pyruvic acid, 3-methyl-2-oxobutanoic acid, 4-methyl-2-oxopentanoic acid, 4-methylthio-2-oxobutanoic acid, 5-amino-6-(5-phospho-D-ribitylamino)uracil, L-aspartic acid, L-homocysteine, N-methylhydantoin, Neuberg ester, carbon dioxide, chorismic acid, deamido-NAD(+), dihydrolipoylprotein, ferrocytochrome c, glyoxylic acid, hydrogen peroxide, inosine, keto-phenylpyruvic acid, preuroporphyrinogen, pyruvic acid, uridine.
- hydrogen sulfide reacts with O-acetyl-L-homoserine, O-acetyl-L-serine, O-succinyl-L-homoserine, oxidized ferredoxin.
-  Nonaprenyl-4-hydroxybenzoate reacts with C05848, diphosphoric acid.
- dADP reacts with CMP, phosphoenolpyruvic acid, thioredoxin disulfide, uridine 5'-monophosphate.
- urea reacts with hydrogencarbonate.
- 3-mercaptopyruvic acid reacts with glutamic acid.
- dolichyl phosphate reacts with UDP-N-acetyl-alpha-D-glucosamine [PMID 9451016, 12872255, 22742743]; CDP, Glucose, UDPglucose, alpha-Man-(1->2)-alpha-Man-(1->2)-alpha-Man-(1->3)-[alpha-Man-(1->2)-alpha-Man-(1->3)-[alpha-Man-(1->2)-alpha-Man-(1->6)]-alpha-Man-(1->6)]-beta-Man-(1->4)-beta-GlcNAc-(1->4)-alpha-GlcNAc(PP-Dol), alpha-Man-(1->2)-alpha-Man-(1->2)-alpha-Man-(1->3)-[alpha-Man-(1->2)-alpha-Man-(1->3)-alpha-Man-(1->6)]-beta-Man-(1->4)-beta-GlcNAc-(1->4)-alpha-GlcNAc(PP-Dol), alpha-Man-(1->2)-alpha-Man-(1->2)-alpha-Man-(1->3)-[alpha-Man-(1->6)-[alpha-Man-(1->2)-alpha-Man-(1->3)]-alpha-Man-(1->6)]-beta-Man-(1->4)-beta-GlcNAc-(1->4)-alpha-GlcNAc(PP-Dol), glycan G00008, glycan G10599; UDP-D-glucose [PMID 10359825].
- guanine reacts with 5-O-phosphono-alpha-D-ribofuranosyl diphosphate, alpha-D-ribose 1-phosphate; 2-Deoxy-D-ribose 1-phosphate [PMID 2104852, 3029074, 6771276].
- Each of ethanol, methanol reacts with Cytochrome cL.
- FAD reacts with Hydroxyproline, OPC4-CoA, OPC8-CoA, decanoyl-CoA, hexanoyl-CoA.
- hydrogen peroxide reacts with (5-hydroxyindol-3-yl)acetic acid, 3-(indol-3-yl)pyruvic acid, 4-methylthio-2-oxobutanoic acid, Pyridoxal, formaldehyde, glyoxylic acid, keto-phenylpyruvic acid, methanol.
- UDP-N-acetyl-alpha-D-glucosamine reacts with 1-phosphatidyl-1D-myo-inositol; N-acetyl-D-glucosaminyldiphosphodolichol [PMID 16100110].
- dATP reacts with cytidine, pyruvic acid, uridine; ADP [PMID 1851158, 9488696, 10799505, 11277919, 12972261, 13211603 and 1 more].
- O-acetyl-L-homoserine reacts with L-cysteine, Thiosulfate.
- 1-alkyl-2-acetyl-sn-glycerol reacts with CDP-choline.
- alpha-D-ribose 1-phosphate reacts with 9H-xanthine, Xanthine, adenine, hypoxanthine.
- dCTP reacts with cytidine, uridine.
- D-xylulose 5-phosphate reacts with ADP, D-erythrose 4-phosphate, Ribose 5-phosphate.
- Each of adenosine, pyridoxamine, pyridoxine, 1-phosphatidyl-1D-myo-inositol, guanosine, glutathione, 7,8-dihydroneopterin, 2'-deoxyguanosine, Pyridoxal, L-gamma-glutamyl-L-cysteine, 1-phosphatidyl-1D-myo-inositol 4-phosphate, inosine, 6,7-dimethyl-8-(1-D-ribityl)lumazine, carbamoyl phosphate, 3-Dehydroquinate, xanthosine, 7-phospho-2-dehydro-3-deoxy-D-arabino-heptonic acid, SAICAR, N(1)-(5-phospho-D-ribosyl)glycinamide, 5-formamido-1-(5-phospho-D-ribosyl)imidazole-4-carboxamide, 2-formamido-N(1)-(5-phospho-D-ribosyl)acetamidine reacts with phosphoric acid.
- phosphatidic acid reacts with CTP [PMID 3718705, 8380172, 9407135].
- Each of 3-Oxodecanoyl-[acp], 3-Oxododecanoyl-[acp], 3-oxopalmitoyl-[acyl-carrier protein], 3-Oxohexanoyl-[acp], 3-Oxooctanoyl-[acp] reacts with carbon dioxide, holo-[acyl-carrier protein].
- L-citrulline reacts with L-aspartic acid, phosphoric acid.
- ubiquinones reacts with S-adenosyl-L-homocysteine, ubiquinone-8.
- Each of L-valine, ferrocytochrome c, nucleoside triphosphate, anthranilic acid, (S)-malic acid reacts with pyruvic acid.
- CDP-choline reacts with 1,2-diacyl-sn-glycerol [PMID 10191259, 10893425, 12216837, 12221122]; diphosphoric acid.
- Each of L-arginine, (S)-dihydroorotic acid reacts with fumaric acid.
- dGTP reacts with cytidine, uridine; ADP [PMID 1851158, 9488696, 10799505, 11277919, 12972261, 13211603 and 1 more].
- 1,4-benzoquinone reacts with (S)-dihydroorotic acid, L-proline.
- carbon dioxide reacts with 2-(1-hydroxyethyl)thiamine diphosphate, 2-oxoglutaric acid, 3-Oxotetradecanoyl-[acp], 3-dehydro-4-methylzymosterol, 5'-deoxyadenosine, 5-aminolevulinic acid, IDP, Indoleglycerol phosphate, L-methionine, NADH, Phosphopantetheine, [Dihydrolipoyllysine-residue succinyltransferase] S-succinyldihydrolipoyllysine, acetoacetyl-[acp], gamma-aminobutyric acid, glyoxylic acid, holo-[acyl-carrier protein], hypotaurine, isopentenyl diphosphate, phosphoenolpyruvic acid, putrescine, reduced ferredoxin, uridine 5'-monophosphate; pyruvic acid [PMID 10229653, 12437512].
- 3-methyl-2-oxobutanoic acid reacts with (6R)-5,10-methylenetetrahydrofolic acid, L-alanine.
- isopentenyl diphosphate reacts with ADP, phosphoric acid; 2-trans,6-trans-farnesyl diphosphate [PMID 7374371, 14652022, 16262699, 17916383, 21295283, 21572394].
- spermidine reacts with 5'-S-methyl-5'-thioadenosine.
- 4-amino-2-methyl-5-diphosphooxymethylpyrimidine reacts with 4-methyl-5-(2-phosphonooxyethyl)thiazole.
- L-methionine reacts with 2-oxoglutaric acid, 5'-deoxyadenosine, N,N-dimethylglycine, S-adenosyl-L-homocysteine, tetrahydropteroyltri-L-glutamic acid.
- S-adenosyl-L-homocysteine reacts with 2-Polyprenyl-3-methyl-6-methoxy-1,4-benzoquinone, 2-hexaprenyl-6-methoxy-3-methyl-1,4-benzoquinone, 3-Polyprenyl-4-hydroxy-5-methoxybenzoate, 3-hexaprenyl-4-hydroxy-5-methoxybenzoic acid, fecosterol, precorrin-2, ubiquinone-8.
- uridine 5'-monophosphate reacts with ADP, IDP, N-acetyl-D-glucosaminyldiphosphodolichol, UDP, dCDP, dGDP, dTDP, dUDP.
- Each of uridine, cytidine reacts with dTTP, dUTP.
- adenine reacts with D-Ribose.
- 2-acyl-sn-glycero-3-phosphocholine(1+) reacts with alpha-linolenic acid.
- CDP-ethanolamine reacts with 1,2-diacyl-sn-glycerol [PMID 10191259, 10893425, 12216837, 12221122, 17132865]; 1-alkenyl-2-acylglycerol, 1-alkyl-2-acyl-sn-glycerol.
- orotic acid reacts with hydroquinone.
- ADP reacts with 2-formamido-N(1)-(5-phospho-D-ribosyl)acetamidine, 3'-phospho-5'-adenylyl sulfate, 5-formamido-1-(5-phospho-D-ribosyl)imidazole-4-carboxamide, CMP, D-Mannose 6-phosphate, FMN, Gln-tRNA(Gln), L-gamma-glutamyl phosphate, L-gamma-glutamyl-L-cysteine, N(1)-(5-phospho-D-ribosyl)glycinamide, N-acetyl-L-gamma-glutamyl phosphate, O-phosphoethanolamine, Phosphocholine, SAICAR, alpha-D-glucose, alpha-D-glucose 6-phosphate, carbamoyl phosphate, glutathione, oxaloacetic acid, phosphoenolpyruvic acid, sulfuric acid, urea-1-carboxylic acid; GDP [PMID 177353, 211390, 6248551, 8663313]; CTP, dTTP [PMID 1851158, 9488696, 10799505, 11277919, 12972261, 13211603 and 1 more]; dTDP [PMID 18469].
- L-tryptophan reacts with 2-oxoglutaric acid, D-glyceraldehyde 3-phosphate.
- 3-hexaprenyl-4-hydroxy-5-methoxybenzoic acid reacts with 3-Polyprenyl-4-hydroxy-5-methoxybenzoate.
- formaldehyde reacts with Reduced cytochrome cL.
- nucleoside diphosphate reacts with phosphoenolpyruvic acid.
- glyoxylic acid reacts with L-alanine, L-serine, ferrocytochrome c.
- L-kynurenine reacts with 2-oxoglutaric acid [PMID 13069505, 18056995].
- Each of beta-alanine, L-tyrosine, oxidized ferredoxin reacts with 2-oxoglutaric acid, pyruvic acid.
- L-alanine reacts with 3-Oxopropanoate, 3-hydroxypyruvic acid, oxaloacetic acid.
- Each of leukotriene C4, L-cystathionine reacts with alpha-amino acid.
- L-aspartic acid reacts with 5-amino-1-(5-phospho-D-ribosyl)imidazole-4-carboxylic acid, L-glutamine, pyruvic acid.
- glycolaldehyde reacts with C01300.
- C01300 reacts with 4-aminobenzoic acid.
- acetyl-[acyl-carrier protein] reacts with carboxyacetyl-[acyl-carrier protein].
- L-serine reacts with Indoleglycerol phosphate, L-homocysteine, phosphoric acid, pyruvic acid.
- CDP reacts with FMN.
- myo-inositol reacts with CDP-diacylglycerol [PMID 9407135].
- carboxyacetyl-[acyl-carrier protein] reacts with Butyryl-[acp], Hexanoyl-[acp], decanoyl-[acyl-carrier protein], myristoyl-[acyl-carrier protein], octanoyl-[acyl-carrier protein].
- chorismic acid reacts with L-glutamine.
- CMP reacts with 1-(3-sn-phosphatidyl)-sn-glycerol 3-phosphate, 1-(alk-1-enyl)-2-acyl-sn-glycero-3-phosphoethanolamine, IDP, Lecithin, UDP, cardiolipin, dCDP, dGDP, dTDP, dUDP, diphosphoric acid.
- D-aspartic acid reacts with C05946.
- Glyceride reacts with fatty acid.
- hydrogen donor reacts with fumaric acid, sulfurous acid.
- reduced ferredoxin reacts with (6R)-5,10-methylenetetrahydrofolic acid, sulfurous acid.
- phosphatidylglycerol reacts with CDP-diacylglycerol [PMID 16547353, 16678169].
- hydrogencarbonate reacts with L-glutamine, pyruvic acid.
- GDP reacts with alpha-D-Man-(1->3)-[alpha-D-Man-(1->6)]-beta-D-Man-(1->4)-beta-D-GlcNAc-(1->4)-2-alpha-D-GlcNAc(PP-Dol), alpha-D-mannosyl-beta-D-mannosyldiacetylchitobiosyldiphosphodolichol, beta-D-mannosyldiacetylchitobiosyldiphosphodolichol, gl:G00006.
- O-phosphoethanolamine reacts with 1-alkenyl-2-acylglycerol.
- L-cysteine reacts with 2-oxoglutaric acid, CTP, sulfurous acid, thioredoxin disulfide.
- L-homocysteine reacts with 5-methyltetrahydropteroyltri-L-glutamic acid, glycine betaine, pyruvic acid, sulfurous acid, thioredoxin disulfide.
- hydroquinone reacts with C03912, fumaric acid.
- dUMP reacts with (6R)-5,10-methylenetetrahydrofolic acid, diphosphoric acid.
- CTP reacts with Phosphocholine, phosphoric acid.
- 5'-adenylyl sulfate reacts with diphosphoric acid, phosphoric acid.
- glycerol reacts with cardiolipin, phosphoric acid.
- IDP reacts with phosphoenolpyruvic acid, phosphoric acid.
- Each of 4,4-dimethyl-5alpha-cholesta-8,14,24-trien-3beta-ol, AICA ribonucleotide, 4alpha-methyl-5alpha-ergosta-8,14,24(28)-trien-3beta-ol reacts with formic acid.
- 1,2-diacyl-sn-glycerol reacts with acyl-CoA [PMID 9756920, 11481335, 14521909, 15671038]; fatty acid.
- trypanothione reacts with ROOH.
- L-allysine reacts with Holo-Lys2.
- alpha-D-glucose reacts with Glucose, amylose, phosphoric acid.
- alpha-D-galactose 1-phosphate reacts with UDP-D-glucose [PMID 1897530, 2011574]; UDPglucose.
- O-acetyl-L-serine reacts with Thiosulfate.
- acyl-CoA reacts with 1-alkyl-sn-glycero-3-phosphocholine.
- adenosine 3',5'-bismonophosphate reacts with sulfurous acid, thioredoxin disulfide.
- fumaric acid reacts with AICA ribonucleotide.
- diglyceride reacts with CMP-2-aminoethylphosphonate.
- L-glutamine reacts with 5-[(5-phospho-1-deoxy-D-ribulos-1-ylimino)methylamino]-1-(5-phospho-beta-D-ribosyl)imidazole-4-carboxamide, Glu-tRNA(Gln), N-(N-formylglycyl)-5-O-phosphono-beta-D-ribofuranosylamine, Neuberg ester, deamido-NAD(+).
- 3-hexaprenyl-4,5-dihydroxybenzoic acid reacts with 3,4-dihydroxy-5-polyprenylbenzoate.
- thioredoxin disulfide reacts with dCDP, dGDP, sulfurous acid.
- UDP-D-galactose reacts with alpha-D-glucose 1-phosphate.
- pyrroloquinoline quinol reacts with 3-Dehydroshikimate.
- holo-[acyl-carrier protein] reacts with Protein N6-(lipoyl)lysine, acetoacetyl-[acp].
- Each of beta-D-mannosyldiacetylchitobiosyldiphosphodolichol, alpha-D-mannosyl-beta-D-mannosyldiacetylchitobiosyldiphosphodolichol, alpha-D-Man-(1->3)-[alpha-D-Man-(1->6)]-beta-D-Man-(1->4)-beta-D-GlcNAc-(1->4)-2-alpha-D-GlcNAc(PP-Dol), N(4)-\{alpha-D-Manp-(1->2)-alpha-D-Manp-(1->2)-alpha-D-Manp-(1->3)-[alpha-D-Manp-(1->3)-[alpha-D-Manp-(1->2)-alpha-D-Manp-(1->6)]-alpha-D-Manp-(1->6)]-beta-D-Manp-(1->4)-beta-D-GlcpNAc-(1->4)-beta-D-GlcpNAc\}-Asn residue reacts with GDP-mannose.
- C05848 reacts with  Nonaprenyl-4-hydroxybenzoate, diphosphoric acid.
-  5-Adenylyl-2-aminoadipate reacts with Holo-Lys2, diphosphoric acid.
- 7,8-Diaminononanoate reacts with S-adenosyl-4-methylthio-2-oxobutanoic acid.
- phosphoric acid reacts with 3-Dehydroquinate, D-glyceraldehyde 3-phosphate, Gln-tRNA(Gln), oxaloacetic acid, phosphoenolpyruvic acid, thiamine(1+) diphosphate, urea-1-carboxylic acid.
- Each of C06006, pyruvic acid reacts with thiamine(1+) diphosphate.
- 5-hydroxy-6-methoxy-3-methyl-2-octaprenyl-1,4-benzoquinone reacts with 2-Polyprenyl-3-methyl-5-hydroxy-6-methoxy-1,4-benzoquinone.
- 2-hexaprenyl-6-methoxy-1,4-benzoquinone reacts with 2-Polyprenyl-6-methoxy-1,4-benzoquinone.
- Apo-[carboxylase] reacts with biotinyl-5'-AMP.
- amylose reacts with Glucose.
- 2-hexaprenyl-6-methoxy-3-methyl-1,4-benzoquinone reacts with 2-Polyprenyl-3-methyl-6-methoxy-1,4-benzoquinone.
- D-glyceraldehyde 3-phosphate reacts with Neuberg ester.
- C01304 reacts with diphosphoric acid, formic acid.
- diphosphoric acid reacts with  5-Adenylyl-2-aminoadipate,  Nonaprenyl-4-hydroxybenzoate, 2-trans,6-trans,10-trans-geranylgeranyl diphosphate, C05848, CMP-2-aminoethylphosphonate, Dihydropteroate, biotinyl-5'-AMP, formic acid, lipoyl-AMP.
- oxaloacetic acid reacts with (S)-lactic acid, C05947.
- formic acid reacts with 2,5-diamino-6-ribosylamino-4(3H)pyrimidinone 5'-triphosphate, 2-hydroxy-3-oxobutyl phosphate.
- 4-aminobenzoic acid reacts with C01300, C04807.
- 4-hydroxybenzoic acid reacts with all-trans-polyprenyl diphosphate; all-trans-decaprenyl diphosphate [PMID 15153069, 17916383].
- 2-oxobutanoic acid reacts with 2-(1-hydroxyethyl)thiamine diphosphate.
- 2-oxoglutaric acid reacts with C05947, Enzyme N6-(lipoyl)lysine.
-  Nonaprenyl-4-hydroxybenzoate reacts with C05848.
- C26-CoA reacts with phytosphingosine.
- fatty acid reacts with Glyceride.
- Glucose reacts with N-\{alpha-Glc-(1->3)-alpha-Glc-(1->3)-alpha-Man-(1->2)-alpha-Man-(1->2)-alpha-Man-(1->3)-[alpha-Man-(1->2)-alpha-Man-(1->3)-[alpha-Man-(1->2)-alpha-Man-(1->6)]-alpha-Man-(1->6)]-beta-Man-(1->4)-beta-GlcNAc-(1->4)-beta-GlcNAc\}-L-Asn residue, N-\{alpha-Glc-(1->3)-alpha-Man-(1->2)-alpha-Man-(1->2)-alpha-Man-(1->3)-[alpha-Man-(1->2)-alpha-Man-(1->3)-[alpha-Man-(1->2)-alpha-Man-(1->6)]-alpha-Man-(1->6)]-beta-Man-(1->4)-beta-GlcNAc-(1->4)-beta-GlcNAc\}-L-Asn residue.
- phosphoenolpyruvic acid reacts with D-erythrose 4-phosphate.
- all-trans-polyprenyl diphosphate reacts with all-trans-decaprenyl diphosphate.
- Holo-Lys2 reacts with  5-Adenylyl-2-aminoadipate.


Pathway: Metabolic pathways